BCL11A: pathway-derived functional interactions
Reactome functional interaction network. Organism: Homo sapiens.

- BCL11A acts on [expression control, same complex, shared input] SMARCE1.
- BCL11A acts on [expression control] ADTRP, AGR2, APP, ASCL1, AURKB, BHLHE40, CALCR, CCL3, CCN1, CCNK, CCR7, CD74, CD79B, CFLAR, CHD6, CIITA, CITED2, CSF2, DDX17, DEAF1, DMRT2, DUSP22, EGR1, EHF, FCER2, FGFR1, FUT8, GATA3, GFI1, GRHL3, GRIA1, GSC, H1-3, HOXC5, HOXC6, ID1, IFI27, IKZF3, IL4I1, IL7, IRF2, IRF4, IRF5, IRX4, ITGAX, JUP, KLF6, LARP7, LITAF, MEF2C, MS4A1, MSX2, MYOG, NCOA3, NPNT, PKP1, PLCG2, POU2F2, PPP2CB, PRNP, PRRX1, PTHLH, PTMA, PTPRC, RDX, RUNX3, SHOX, SP140, SPIB, SRCAP, STAP1, TLR6, TLR7, TMEM119, TRPM4, VGLL1, WWOX, YAP1, ZFP36L1, ZNF365, ZNF595, ZNF718, ZNF750, ZNF823.
- BCL11A is functionally linked, without direction, to [same complex, shared input] ACTL6B, ARID1A, ARID1B, DPF1, DPF2, DPF3, PHF10, SMARCA2, SMARCB1, SMARCC1, SMARCC2, SMARCD1, SS18L1.
- BCL11A is functionally linked, without direction, to [same complex] ACTB, ACTL6A, BCL7A, BCL7B, BCL7C, SMARCA4, SMARCD3, SS18.